MNXR136216: isoheptadecanoyl-phosphatidate cytidylyltransferase

Reaction: CTP (MNXM1103718) + 1,2-diisoheptadecanoyl-sn-glycerol 3-phosphate (MNXM6580) = diphosphate (MNXM11) + CDP-1,2-diisoheptadecanoylglycerol (MNXM8379)
Not balanced or not checked.
Compounds:
- CTP (MNXM1103718; chebi:37563), C9H12N3O14P3, charge -4, SMILES NC1=NC(=O)N([C@@H]2O[C@H](COP(=O)([O-])OP(=O)([O-])OP(=O)([O-])[O-])[C@@H](O)[C@H]2O)C=C1
- 1,2-diisoheptadecanoyl-sn-glycerol 3-phosphate (MNXM6580; seedM:cpd15677)
- diphosphate (MNXM11; chebi:33019), HO7P2, charge -3, SMILES [H]OP(=O)([O-])OP(=O)([O-])[O-]
- CDP-1,2-diisoheptadecanoylglycerol (MNXM8379; seedM:cpd15683)
EC numbers: 2.7.7.41 (phosphatidate cytidylyltransferase)

The same reaction in each source database:
- ModelSEED rxn10220 (isoheptadecanoyl-phosphatidate cytidylyltransferase): CTP + 1,2-diisoheptadecanoyl-sn-glycerol 3-phosphate = PPi + H+ + CDP-1,2-diisoheptadecanoylglycerol
